Type: protein
Organism: Homo sapiens

Targets:
[this protein] up-regulates PTPN1 (indirect). PMID 12414790
[this protein] down-regulates CBLC (indirect). PMID 12234920
[this protein] down-regulates CBLB by binding. PMID 11053437

Regulator: SPRY2
Identifier: O43597
Protein name: Protein sprouty homolog 2